aniline blue
Danio rerio, Comparative Toxicogenomics Database, MeSH C017006

Aniline blue results in decreased expression of mRNA:
- bdnf, syn2a (PMID 39880357)

Aniline blue results in increased expression of mRNA:
- il1b, tnfa (PMID 39880357)

Aniline blue results in decreased activity of protein:
- cat (PMID 39880357)

Effects on cell and tissue processes:
- aniline blue results in increased apoptotic chromosome condensation, in Brain (PMID 39880357)
- aniline blue results in decreased catalase activity, in Brain (PMID 39880357)
- [aniline blue results in decreased catalase activity] which results in decreased activity of CAT protein, in Brain (PMID 39880357)
- aniline blue affects cognition (PMID 39880357)
- aniline blue results in increased lactate dehydrogenase activity, in Brain (PMID 39880357)
- aniline blue results in increased leukocyte migration involved in inflammatory response, in Brain (PMID 39880357)
- aniline blue affects locomotory exploration behavior (PMID 39880357)
- aniline blue results in increased necrotic cell death, in Brain (PMID 39880357)
- aniline blue results in decreased superoxide dismutase activity, in Brain (PMID 39880357)
